Text mining of the figure suggests these Homo sapiens genes: PTEN, JAK2, STAT3, TNF

Caption: PPAR, STAT3 and PI3K/Akt signaling pathways and targets of inhibitors against neuroinflammation in AD. PPAR, peroxisome proliferator-activated receptor; AD, Alzheimer's disease; 1, berberine; 2, rice bran extract; 3, telmisartan; 4, bis(ethylmaltolato)oxidovanadium; 5, platycodigenin; 6, (E)-2, 4-bis(p-hydroxyphenyl)-2-butenal; 7, (E)-2-methoxy-4-(3-(4-methoxyphenyl) prop-1-en-1-yl) phenol; 8, astaxanthin; 9, stattic; 10, protosappanin A; 11, curcumin; 12, Ent-Sauchinone; 13, sorafenib; 14, DHCR24 (3-β-hydroxysteroid-Δ-24-reductase); 15, sulforaphene; Aβ, amyloid β; LPS, lipopolysaccharide; IKK, IκB kinase; JAK2, Janus kinase; GSK-3β, glycogen synthase kinase-3β; PTEN, phosphate and tensin homolog deleted on chromosome 10.
Paper: Inflammatory signaling pathways in the treatment of Alzheimer's disease with inhibitors, natural products and metabolites (Review). Yujia Zheng, et al. Int J Mol Med. 2023 Nov;52(5). PMC10558228, F4
Pathway figure: PPAR, STAT3 and PI3K/Akt signaling pathways and targets of inhibitors against neuroinflammation in AD
